CACNA2D3 (calcium channel, voltage-dependent, alpha 2/delta subunit 3)
Signalling relations curated in SPIKE. Organism: Homo sapiens.

Upstream: ATM regulates (effect not stated) CACNA2D3 by phosphorylation. Shelly